dihydrolipoyllysine-residue succinyltransferase
Rhea reaction RHEA:15213

Enzyme classification: EC 2.3.1.61, dihydrolipoyllysine-residue succinyltransferase
Equation: N(6)-[(R)-dihydrolipoyl]-L-lysyl-[protein] + succinyl-CoA = N(6)-[(R)-S(8)-succinyldihydrolipoyl]-L-lysyl-[protein] + CoA
Left side:
- N(6)-[(R)-dihydrolipoyl]-L-lysyl-[protein]: GENERIC:10475; reactive part N(6)-[(R)-dihydrolipoyl]-L-lysine residue (CHEBI:83100)
- succinyl-CoA [succinyl-CoA(5−)]: CHEBI:57292; formula C25H35N7O19P3S, charge -5; SMILES CC(C)(COP(=O)([O-])OP(=O)([O-])OC[C@H]1O[C@@H](n2cnc3c(N)ncnc32)[C@H](O)[C@@H]1OP(=O)([O-])[O-])[C@@H](O)C(=O)NCCC(=O)NCCSC(=O)CCC(=O)[O-]
Right side:
- N(6)-[(R)-S(8)-succinyldihydrolipoyl]-L-lysyl-[protein]: GENERIC:20092; reactive part N(6)-[(R)-S(8)-succinyldihydrolipoyl]-L-lysine residue (CHEBI:83120)
- CoA [coenzyme A(4−)]: CHEBI:57287; formula C21H32N7O16P3S, charge -4; SMILES CC(C)(COP(=O)([O-])OP(=O)([O-])OC[C@H]1O[C@@H](n2cnc3c(N)ncnc32)[C@H](O)[C@@H]1OP(=O)([O-])[O-])[C@@H](O)C(=O)NCCC(=O)NCCS
Reaction SMILES (left to right): *N[C@@H](CCCCNC(=O)CCCC[C@@H](S)CCS)C(*)=O.CC(C)(COP(=O)([O-])OP(=O)([O-])OC[C@H]1O[C@@H](N2C=NC3=C2N=CN=C3N)[C@H](O)[C@@H]1OP(=O)([O-])[O-])[C@@H](O)C(=O)NCCC(=O)NCCSC(=O)CCC(=O)[O-]>>*N[C@@H](CCCCNC(=O)CCCC[C@@H](S)CCSC(=O)CCC(=O)[O-])C(*)=O.CC(C)(COP(=O)([O-])OP(=O)([O-])OC[C@H]1O[C@@H](N2C=NC3=C2N=CN=C3N)[C@H](O)[C@@H]1OP(=O)([O-])[O-])[C@@H](O)C(=O)NCCC(=O)NCCS
Status: approved, chemically balanced.
Gene Ontology function: GO:0004149 dihydrolipoyllysine-residue succinyltransferase activity
Cross-references: EcoCyc RXN0-1147; MetaCyc RXN0-1147; KEGG R02570
Comment: RHEA:15213 part of RHEA:27786

Enzymes curated in Swiss-Prot (59 proteins, 58 organisms):
- Corynebacterium glutamicum (strain ATCC 13032 / DSM 20300 / JCM 1318 / BCRC 11384 / CCUG 27702 / LMG 3730 / NBRC 12168 / NCIMB 10025 / NRRL B-2784 / 534): odhA, 2-oxoglutarate dehydrogenase E1/E2 component (Q8NRC3; experimental; PMID:20675489)
- Homo sapiens (Human): DLST, Dihydrolipoyllysine-residue succinyltransferase component of 2-oxoglutarate dehydrogenase complex, mitochondrial (P36957; physiological direction right-to-left; experimental; PMID:30929736)
- Mycobacterium tuberculosis (strain ATCC 25618 / H37Rv): kgd, Multifunctional 2-oxoglutarate metabolism enzyme (P9WIS5; experimental; PMID:21867916)
- Mycolicibacterium smegmatis (strain ATCC 700084 / mc(2)155) (Mycobacterium smegmatis): kgd, Multifunctional 2-oxoglutarate metabolism enzyme (A0R2B1; experimental; PMID:21867916)
- Saccharomyces cerevisiae (strain ATCC 204508 / S288c) (Baker's yeast): KGD2, Dihydrolipoyllysine-residue succinyltransferase component of 2-oxoglutarate dehydrogenase complex, mitochondrial (P19262; experimental; PMID:2115121)
- Solanum tuberosum (Potato): Dihydrolipoamide-residue succinyltransferase component of 2-oxoglutarate dehydrogenase complex (P81896; experimental; PMID:10510296)
- Sus scrofa (Pig): DLST, Dihydrolipoyllysine-residue succinyltransferase component of 2-oxoglutarate dehydrogenase complex, mitochondrial (Q9N0F1; physiological direction right-to-left; experimental; PMID:10806400)
- Arabidopsis thaliana (Mouse-ear cress): At4g26910, Dihydrolipoyllysine-residue succinyltransferase component of 2-oxoglutarate dehydrogenase complex 2, mitochondrial (Q8H107); At5g55070, Dihydrolipoyllysine-residue succinyltransferase component of 2-oxoglutarate dehydrogenase complex 1, mitochondrial (Q9FLQ4)
- Azotobacter vinelandii: sucB, Dihydrolipoyllysine-residue succinyltransferase component of 2-oxoglutarate dehydrogenase complex (P20708; by similarity)
- Bacillus subtilis (strain 168): odhB, Dihydrolipoyllysine-residue succinyltransferase component of 2-oxoglutarate dehydrogenase complex (P16263; by similarity)
- Bartonella quintana (strain Toulouse) (Rochalimaea quintana): sucB, Dihydrolipoyllysine-residue succinyltransferase component of 2-oxoglutarate dehydrogenase complex (Q6FYD4; by similarity)
- Bartonella vinsonii subsp. berkhoffii: sucB, Dihydrolipoyllysine-residue succinyltransferase component of 2-oxoglutarate dehydrogenase complex (Q8GCY1; by similarity)
- Bos taurus (Bovine): DLST, Dihydrolipoyllysine-residue succinyltransferase component of 2-oxoglutarate dehydrogenase complex, mitochondrial (P11179; physiological direction right-to-left; by similarity)
- Buchnera aphidicola subsp. Acyrthosiphon pisum (strain APS) (Acyrthosiphon pisum symbiotic bacterium): sucB, Dihydrolipoyllysine-residue succinyltransferase component of 2-oxoglutarate dehydrogenase complex (P57389; by similarity)
- Buchnera aphidicola subsp. Baizongia pistaciae (strain Bp): sucB, Dihydrolipoyllysine-residue succinyltransferase component of 2-oxoglutarate dehydrogenase complex (Q89AJ6; by similarity)
- Buchnera aphidicola subsp. Schizaphis graminum (strain Sg): sucB, Dihydrolipoyllysine-residue succinyltransferase component of 2-oxoglutarate dehydrogenase complex (Q8K9N2; by similarity)
- Cupriavidus necator (strain ATCC 17699 / DSM 428 / KCTC 22496 / NCIMB 10442 / H16 / Stanier 337) (Ralstonia eutropha): sucB, Dihydrolipoyllysine-residue succinyltransferase component of 2-oxoglutarate dehydrogenase complex (P52993; by similarity)
- Delftia acidovorans (Pseudomonas acidovorans) (Comamonas acidovorans): sucB, Dihydrolipoyllysine-residue succinyltransferase component of 2-oxoglutarate dehydrogenase complex (P83708; by similarity)
- Dictyostelium discoideum (Social amoeba): odhB, Dihydrolipoyllysine-residue succinyltransferase component of 2-oxoglutarate dehydrogenase complex, mitochondrial (Q869Y7)
- Escherichia coli (strain K12): sucB, Dihydrolipoyllysine-residue succinyltransferase component of 2-oxoglutarate dehydrogenase complex (P0AFG6; curator inference; PMID:17367808)
- Escherichia coli O157:H7: sucB, Dihydrolipoyllysine-residue succinyltransferase component of 2-oxoglutarate dehydrogenase complex (P0AFG7; by similarity)
- Haemophilus influenzae (strain ATCC 51907 / DSM 11121 / KW20 / Rd): sucB, Dihydrolipoyllysine-residue succinyltransferase component of 2-oxoglutarate dehydrogenase complex (P45302; by similarity)
- Mesocricetus auratus (Golden hamster): DLST, Dihydrolipoyllysine-residue succinyltransferase component of 2-oxoglutarate dehydrogenase complex, mitochondrial (P86219; physiological direction right-to-left; by similarity)
- Mus musculus (Mouse): Dlst, Dihydrolipoyllysine-residue succinyltransferase component of 2-oxoglutarate dehydrogenase complex, mitochondrial (Q9D2G2; physiological direction right-to-left; by similarity)
- Mycobacterium bovis (strain ATCC BAA-935 / AF2122/97): kgd, Multifunctional 2-oxoglutarate metabolism enzyme (Q7U0A6)
- Mycobacterium bovis (strain BCG / Pasteur 1173P2): kgd, Multifunctional 2-oxoglutarate metabolism enzyme (A1KI36)
- Mycobacterium leprae (strain TN): kgd, Multifunctional 2-oxoglutarate metabolism enzyme (Q9CC97)
- Mycobacterium sp. (strain JLS): kgd, Multifunctional 2-oxoglutarate metabolism enzyme (A3Q3N5)
- Mycobacterium sp. (strain KMS): kgd, Multifunctional 2-oxoglutarate metabolism enzyme (A1UK81)
- Mycobacterium sp. (strain MCS): kgd, Multifunctional 2-oxoglutarate metabolism enzyme (Q1B4V6)
- Mycobacterium tuberculosis (strain ATCC 25177 / H37Ra): kgd, Multifunctional 2-oxoglutarate metabolism enzyme (A5U1U6)
- Mycobacterium tuberculosis (strain CDC 1551 / Oshkosh): kgd, Multifunctional 2-oxoglutarate metabolism enzyme (P9WIS4)
- Mycobacterium ulcerans (strain Agy99): kgd, Multifunctional 2-oxoglutarate metabolism enzyme (A0PVU7)
- Mycolicibacterium paratuberculosis (strain ATCC BAA-968 / K-10) (Mycobacterium paratuberculosis): kgd, Multifunctional 2-oxoglutarate metabolism enzyme (Q73WX4)
- Mycolicibacterium vanbaalenii (strain DSM 7251 / JCM 13017 / BCRC 16820 / KCTC 9966 / NRRL B-24157 / PYR-1) (Mycobacterium vanbaalenii): kgd, Multifunctional 2-oxoglutarate metabolism enzyme (A1TDK2)
- Pseudomonas aeruginosa (strain ATCC 15692 / DSM 22644 / CIP 104116 / JCM 14847 / LMG 12228 / 1C / PRS 101 / PAO1): sucB, Dihydrolipoyllysine-residue succinyltransferase component of 2-oxoglutarate dehydrogenase complex (Q9I3D2; by similarity)
- Pseudomonas putida (Arthrobacter siderocapsulatus): sucB, Dihydrolipoyllysine-residue succinyltransferase component of 2-oxoglutarate dehydrogenase complex (P31051; by similarity)
- Rattus norvegicus (Rat): Dlst, Dihydrolipoyllysine-residue succinyltransferase component of 2-oxoglutarate dehydrogenase complex, mitochondrial (Q01205; physiological direction right-to-left; by similarity)
- Rickettsia bellii (strain RML369-C): sucB, Dihydrolipoyllysine-residue succinyltransferase component of 2-oxoglutarate dehydrogenase complex (Q1RHI5; by similarity)
- Rickettsia conorii (strain ATCC VR-613 / Malish 7): sucB, Dihydrolipoyllysine-residue succinyltransferase component of 2-oxoglutarate dehydrogenase complex (Q92J43; by similarity)
- Rickettsia felis (strain ATCC VR-1525 / URRWXCal2) (Rickettsia azadi): sucB, Dihydrolipoyllysine-residue succinyltransferase component of 2-oxoglutarate dehydrogenase complex (Q4UKI7; by similarity)
- Rickettsia prowazekii (strain Madrid E): sucB, Dihydrolipoyllysine-residue succinyltransferase component of 2-oxoglutarate dehydrogenase complex (Q9ZDY4; by similarity)
- Rickettsia typhi (strain ATCC VR-144 / Wilmington): sucB, Dihydrolipoyllysine-residue succinyltransferase component of 2-oxoglutarate dehydrogenase complex (Q68XI8; by similarity)
- Schizosaccharomyces pombe (strain 972 / ATCC 24843) (Fission yeast): kgd2, Probable dihydrolipoyllysine-residue succinyltransferase component of 2-oxoglutarate dehydrogenase complex, mitochondrial (O94681)
- Staphylococcus aureus (strain COL): odhB, Dihydrolipoyllysine-residue succinyltransferase component of 2-oxoglutarate dehydrogenase complex (Q5HG07; by similarity)
- Staphylococcus aureus (strain MRSA252): odhB, Dihydrolipoyllysine-residue succinyltransferase component of 2-oxoglutarate dehydrogenase complex (Q6GGZ6; by similarity)
- Staphylococcus aureus (strain MSSA476): odhB, Dihydrolipoyllysine-residue succinyltransferase component of 2-oxoglutarate dehydrogenase complex (Q6G9E9; by similarity)
- Staphylococcus aureus (strain MW2): odhB, Dihydrolipoyllysine-residue succinyltransferase component of 2-oxoglutarate dehydrogenase complex (Q8NWR7; by similarity)
- Staphylococcus aureus (strain Mu50 / ATCC 700699): odhB, Dihydrolipoyllysine-residue succinyltransferase component of 2-oxoglutarate dehydrogenase complex (Q99U75; by similarity)
- Staphylococcus aureus (strain N315): odhB, Dihydrolipoyllysine-residue succinyltransferase component of 2-oxoglutarate dehydrogenase complex (Q7A5N4; by similarity)
- Staphylococcus aureus (strain NCTC 8325 / PS 47): odhB, Dihydrolipoyllysine-residue succinyltransferase component of 2-oxoglutarate dehydrogenase complex (Q2FYM2; by similarity)
- Staphylococcus aureus (strain USA300): odhB, Dihydrolipoyllysine-residue succinyltransferase component of 2-oxoglutarate dehydrogenase complex (Q2FH26; by similarity)
- Staphylococcus aureus (strain bovine RF122 / ET3-1): odhB, Dihydrolipoyllysine-residue succinyltransferase component of 2-oxoglutarate dehydrogenase complex (Q2YY06; by similarity)
- Staphylococcus epidermidis (strain ATCC 12228 / FDA PCI 1200): odhB, Dihydrolipoyllysine-residue succinyltransferase component of 2-oxoglutarate dehydrogenase complex (Q8CSL9; by similarity)
- Staphylococcus epidermidis (strain ATCC 35984 / DSM 28319 / BCRC 17069 / CCUG 31568 / BM 3577 / RP62A): odhB, Dihydrolipoyllysine-residue succinyltransferase component of 2-oxoglutarate dehydrogenase complex (Q5HPC7; by similarity)
- Staphylococcus haemolyticus (strain JCSC1435): odhB, Dihydrolipoyllysine-residue succinyltransferase component of 2-oxoglutarate dehydrogenase complex (Q4L6C3; by similarity)
- Staphylococcus saprophyticus subsp. saprophyticus (strain ATCC 15305 / DSM 20229 / NCIMB 8711 / NCTC 7292 / S-41): odhB, Dihydrolipoyllysine-residue succinyltransferase component of 2-oxoglutarate dehydrogenase complex (Q49XM4; by similarity)
- Takifugu rubripes (Japanese pufferfish) (Fugu rubripes): dlst, Dihydrolipoyllysine-residue succinyltransferase component of 2-oxoglutarate dehydrogenase complex, mitochondrial (Q90512; by similarity)

Literature: PMID:20675489, PMID:9677295, PMID:10966480, PMID:21867916
